PPP2R4: innate immunity interactions
Curated in InnateDB. Organism: Homo sapiens.

- BCL2 interacts with PPP2R4 (physical association). anti bait coimmunoprecipitation, hepatoma cell line, PMID 15225643
- Complex of 3 interactors (physical association). anti bait coimmunoprecipitation, eosinophilic myeloblast, peripheral blood, PMID 18188456